Caption: Classes of glucosinolates (GSL), their biosynthetic pathways, and enzymatic hydrolysis products [43,44]. (A) Representative structures of the three major GSL classes: aliphatic, aromatic, and indole. (B) Simplified scheme of GSL biosynthesis, including amino acid chain elongation, core structure formation, and secondary modifications, with selected enzymes involved in methionine-derived GSLs. (C) Glucosinolate hydrolysis upon tissue disruption and the formation of major breakdown products catalyzed by myrosinase, depending on substrate structure and reaction conditions. MAM: methylthioalkylmalate synthase; BASS5: bile acid: sodium symporter family protein 5; BCAT: branched-chain aminotransferase; GST: glutathione S-transferase; S-GT: S-glucosyltransferase; ST: sulfotransferase; AOP: α-ketoglutarate dioxygenase; and ESP: epithiospecifier protein
Paper: The Chemopreventive and Anticancer Potential of Glucosinolates and Their Hydrolysis Products from Cruciferous Vegetables. Mateusz Labudda, et al. Nutrients. 2026 Mar;18(5). PMC12987301, F1
Pathway figure: Classes of glucosinolates (GSL), their biosynthetic pathways, and enzymatic hydrolysis products [43,44]
